Mitochondrial long chain fatty acid beta-oxidation
Organism: Apis cerana. WikiPathways WP5623.
Classified as: fatty acid beta degradation pathway; classic metabolic pathway

Pathway describing the mitochondrial long chain fatty acid beta-oxidation.

The original pathway (WP368) was lifted into Apis cerana.

Steps of the pathway:
- Long Chain Fatty Acid -> Long chain Acyl-CoA (catalysed by ACSL2)
- Long chain Acyl-CoA -> Long chain acyl-carnitine (catalysed by whd)
- Long chain acyl-carnitine -> Long chain acyl-carnitine (catalysed by SLC25A20; dashed line)
- Long chain acyl-carnitine -> Long chain Acyl-CoA (catalysed by CPT2)
- Long chain Acyl-CoA -> 2,4 Dienoyl-CoA (catalysed by (ACADS, ACADM, Arc42, Acadvl))
- Long chain Acyl-CoA -> trans-D2-Enoyl-CoA
- 2,4 Dienoyl-CoA -> cis-D3-Enoyl-CoA (catalysed by DHRS4)
- cis-D3-Enoyl-CoA -> trans-D2-Enoyl-CoA (catalysed by DCI)
- trans-D2-Enoyl-CoA -> 3-L-Hydroxyacyl-CoA (catalysed by Mtpalpha)
- 3-L-Hydroxyacyl-CoA -> 3-Ketoacyl-CoA (catalysed by Mtpalpha)
- 3-Ketoacyl-CoA -> Acyl-CoA (n-2) + Acetyl-CoA (catalysed by SCP2)
- Acyl-CoA (n-2) -> Long chain Acyl-CoA

Gene products (7): whd, Mtpalpha, Dhrs4, LOC108004007, Acsl, Arc42, Acadvl

Small molecules: Long chain Acyl-CoA, 3-Ketoacyl-CoA, cis-D3-Enoyl-CoA, Long chain acyl-carnitine, Acetyl-CoA, 3-L-Hydroxyacyl-CoA, Long Chain Fatty Acid, trans-D2-Enoyl-CoA, Acyl-CoA (n-2), 2,4 Dienoyl-CoA

Diagram labels: cytosol; mitochondrial matrix; Acyl-CoA dehydrogenases:; unsaturated; saturated
References:
- Kakeru Yokoi et al. (2025) Comprehensive expression data for two honey bee species, Apis mellifera and Apis cerana japonica Scientific Data. DOI 10.1038/s41597-025-05279-z